Pathway figure: Ingenuity analysis of representative accumulated proteins in response to inactivation of CRL/SCF system
Paper: A Fast Workflow for Identification and Quantification of Proteomes. Chen Ding, et al. Mol Cell Proteomics. 2013 Aug;12(8):2370-2380. PMC3734592, Fig. 5
Candidate Homo sapiens genes, from OCR of the figure and alias matching: CCND3, FOXO3, CDK4, FASN, RB1, CDKN1B, CDKN1A, SP3, CCNE1, STAT3, SREBF1, WEE1, CDC25A, THRSP, TXNRD1, NFE2L2, MAFF, ABCC3, MAFG, GCLC, HMOX1, SRXN1, MDM2, SMAD4, SMAD3, MAX, NRG1, ABL1, ABI1, SUV39H1, SIN3A

Caption: Ingenuity analysis of representative accumulated proteins in response to inactivation of CRL/SCF system. A, Interacted network, and (B) cellular pathway focus of accumulated proteins induced by MLN4924.
